Relations of Homo sapiens RNF20 in PhosphoSitePlus, through Pathway Commons

RNF20 has its phosphorylation controlled by ATM [PMID 17478428, 17525332, 18669648, 21362549, 21712546, 23186163].